CD26/DPP-4: Type 2 Diabetes Drug Target with Potential Influence on Cancer Biology
CD26/DPP-4: Type 2 Diabetes Drug Target with Potential Influence on Cancer Biology. Emi Kawakita, et al. Cancers (Basel). 2021 May;13(9):2191. PMC8124456, F1

The impact of DPP-4 inhibitor on mammary tumor via CXCL12/CXCR4 downstream pathway. (A) DPP-4 digests CXCL12 for enzymatic action, thus the CXCL12-mediated CXCR4 downstream pathway in cancer is not strongly activated in the presence of DPP-4. (B) The DPP-4 inhibitor suppresses the degradation of CXCL12 and increases the level of CXCL12. Elevated CXCL12 interacts with its receptor CXCR4 and induces mTOR activation. The DPP-4 inhibitor-induced CXCL12/CXCR4/mTOR pathway causes mammary tumor proliferation. The activation of mTOR also causes EMT, which induces metastasis and chemoresistance in the mammary tumor. CXCL12: C-X-C motif chemokine 12; CXCR4: C-X-C receptor 4; DPP-4: dipeptidyl peptidase-4; EMT: epithelial-mesenchymal transition; mTOR: mammalian target of rapamycin.

Possible Homo sapiens genes, matched automatically to the figure's text: DPP4, CXCL12, CXCR4, MTOR
Possible Mus musculus genes, matched automatically to the figure's text: Cxcl12, Cxcr4, Mtor
